FAM162A: pathway-derived functional interactions
Reactome functional interaction network. Organism: Homo sapiens.

FAM162A is acted on by [expression control] EP300, HIF1A.